(+)-sesaminol (cpd32703) in ModelSEED biochemistry

formula C20H18O7, charge 0, mass 370.358; SMILES Oc1cc2c(cc1[C@H]1OC[C@H]3[C@@H]1CO[C@@H]3c1ccc3c(c1)OCO3)OCO2; InChIKey KQRXQIPRDKVZPW-ISZNXKAUSA-N

MetaCyc CPD-14837

Formed in:
- O2 + (+)-sesamin + Donor-H2 <=> H2O + Acceptor + (+)-sesaminol (rxn44565)
Consumed in:
- UDP-glucose + (+)-sesaminol => UDP + H+ + (+)-sesaminol 2-O-beta-D-glucoside (rxn45792)